Subunit: WDR91
Organism: Homo sapiens

Complexes listed under this subunit:
- WDR91 x2 [PDB; PDB:8t55, PDB:8shj, PDB:6vyc, PDB:9dta]